Reaction: 2 an oxidized b-type cytochrome + 1,2-di-(9Z,12Z,15Z-octadecatrienoyl)-sn-glycero-3-phosphocholine + 2 H2O = 2 a reduced b-type cytochrome + O2 + 1-(9Z,12Z-octadecadienoyl)-2-(9Z,12Z,15Z-octadecatrienoyl)-sn-glycero-3-phosphocholine
Not balanced or not checked.

The same reaction in each source database:
- MetaCyc: 1-linoleoyl-2-alpha-linolenoyl-phosphatidylcholine + dioxygen + 2 a ferrocytochrome b5 + 2 H+ => 1-alpha-linolenoyl-2-alpha-linolenoyl-phosphatidylcholine + 2 H2O + 2 a ferricytochrome b5

Names: acyl-lipid omega-3 desaturase (cytochrome b5)
EC numbers: 1.14.19.25 (acyl-lipid omega-3 desaturase (cytochrome b5))
Source identifiers: MetaCyc RXN-8325
MetaNetX MNXR122261
